Organism: Helicobacter acinonychis (strain Sheeba)

Sub-pathway: carbamoyl phosphate from bicarbonate
Step 1 of 1: Carbamoyl phosphate synthase small chain, gene carA (Hac_1638), UniProt Q17VI1, EC 6.3.5.5
  hydrogencarbonate + L-glutamine + 2 ATP + H2O = carbamoyl phosphate + L-glutamate + 2 ADP + phosphate + 2 H(+) [RHEA:18633]
  L-glutamine + H2O = L-glutamate + NH4(+) [RHEA:15889]
  Evidence for the pathway: by sequence model

Pathway: L-arginine biosynthesis (amino-acid biosynthesis) in Helicobacter acinonychis (strain Sheeba).
